Complex: SNARE complex (Stx5, p97, Nsfl1c)
Organism: Rattus norvegicus
Source: CORUM 5.0

Subunits:
- Nsfl1c
- Stx5
- Vcp